Operon: ruvAB
Species: Escherichia coli K-12 MG1655
Database: RegulonDB 14.5
Location: 1944346-1945976, reverse strand
Promoter sequences: the transcription start is the capital letter

Genes in order:
1. ruvA (b1861): Holliday junction branch migration complex subunit RuvA
2. ruvB (b1860): Holliday junction branch migration complex subunit RuvB

Transcription units:
- ruvA, ruvB, from promoter ruvAp2, start -40 from ruvA, sequence tcgagacacctcgcaagttttcttcatccttcgctggatatctatccagcatttttttatCatacagcattatctttgatt; repressed by LexA; ends at a mapped terminator. Weak evidence, PMID 2693946, 2842314, 3279394.
- ruvA, ruvB, from promoter ruvAp1, start -48 from ruvA, sequence tcagttcatcgagacacctcgcaagttttcttcatccttcgctggatatctatccagcatTtttttatcatacagcattat; repressed by LexA; ends at a mapped terminator. Weak evidence, PMID 2842314, 2693946, 3279394, 29559967.
